Organism: Homo sapiens
Assembly: Heterotetramer

Components:
- GRIK2 (Glutamate receptor ionotropic, kainate 2, UniProt Q13002), 3 copies
- GRIK5 (Glutamate receptor ionotropic, kainate 5, UniProt Q16478), 2 copies

Evidence: biological system reconstruction evidence based on orthology evidence used in manual assertion (ECO:0005544)
References: PMID 34706237

Complex: GLUK2-GLUK5 glutamate ionotropic kainate-type receptor complex
Complex Portal accession: CPX-8503
Also called: GRIK2/5 receptor complex; GluK2/K5 receptor complex; KAR receptor complex; Glutamate receptor complex

An ionotropic glutamate receptor which localizes either post-synaptically to drive synaptic depolarization or pre-synaptically to regulate neurotransmitter release. Belonging to the kainate-type glutamate receptors (KARs) sub-family, GluKs are ligand-gated cation channels activated by the neurotransmitter l-glutamate. GluKs play complex roles in neural development and CNS function.

Properties: Binding to L-glutamate results in a conformational change which leads to the opening of the cation channel. This causes the conversion of a chemical signal into an electrical impulse and an influx of calcium and sodium ions, leading to membrane depolarization. The receptor then desensitizes rapidly and enters a transient inactive state, characterized by the presence of the bound agonist. GLUK5 is an obligate heterotetramer which requires GluKs 1-3 to reach the neuronal surface. GLUK2-GLUK5 tetramers may form in a combination of a 2:2 or a 3:1 stoichiometry.

Gene Ontology: glutamate binding (GO:0016595); kainate selective glutamate receptor activity (GO:0015277); kainate selective glutamate receptor complex (GO:0032983); glutamatergic synapse (GO:0098978); glutamate receptor signaling pathway (GO:0007215)